Propanoate metabolism in Plasmodium knowlesi strain H
Subsystem of iAM_Pk459, a genome-scale metabolic model of Plasmodium knowlesi strain H. It holds 1 reaction and 1 gene.
The model file names no subsystems; reactions are grouped by the subsystem or pathway that their identifiers have in BiGG, VMH, KEGG or MetaCyc, so a group may be only a fragment of its pathway.

reaction | equation | compartment | EC | gene rule | PMID
Acetyl-CoA synthase (propionate) | ATP + CoA + Propionate (n-C3:0) -> AMP + Propanoyl-CoA + Diphosphate | cytosol | 6.2.1.17 | PKNH_1122000 | -